# Ketohexokinase (gene KHK, UniProt P50053, HMDBP01205, locus 2p23.3); also called Hepatic fructokinase

Organism: Homo sapiens
Type: enzyme
EC: 2.7.1.3
General function: Carbohydrate transport and metabolism
Domains: PfkB (PF00294)

## Reactions
reaction R00866 (experimental data)
reaction R03819 (experimental data)

## Pathways
Fructose and mannose metabolism (map00051); Fructose and mannose metabolism (map00051); Fructose intolerance, hereditary (SMP00725); fructose metabolism; Fructosuria (SMP00561)

## Associated metabolites
Fructose 1-phosphate; D-Fructose; Adenosine triphosphate; ADP; D-Xylulose 1-phosphate; D-fructose 1-phosphate; Sedoheptulose; Sedoheptulose 1-phosphate

## Gene Ontology
Biological process: response to insulin stimulus; response to fructose stimulus; fructose catabolic process; response to sucrose stimulus; response to glucose stimulus; response to zinc ion; small molecule metabolic process
Cellular component: cytosol
Molecular function: ketohexokinase activity; ATP binding

## References
PMID 15489334, PMID 7833921, PMID 9799106, PMID 19237742